Transflammation: How Innate Immune Activation and Free Radicals Drive Nuclear Reprogramming
Transflammation: How Innate Immune Activation and Free Radicals Drive Nuclear Reprogramming. Shu Meng, et al. Antioxid Redox Signal. 2018 Jul 10;29(2):205-218. PMC6003401, FIG. 6.

Innate immune and free radical signaling in nuclear reprogramming. A current understanding of how TLR3-NFκB pathway contributes to ROS and RNS generation, which finally facilitate epigenetic plasticity and nuclear reprogramming. To see this illustration in color, the reader is referred to the web version of this article at www.liebertpub.com/ars

Text mining of the figure suggests these Homo sapiens genes: TLR3, TLR4, TRAF6, TIRAP, MYD88, TRAF3
